Organism: Arabidopsis_thaliana
Source: GreenCells
Tissue: cotyledon

Published markers (4):
- AT2G20875: EPF1; https://doi.org/10.1016/j.molp.2020.06.010
- AT2G46720: HIC; https://doi.org/10.1016/j.molp.2020.06.010
- AT3G24140: FAMA; https://doi.org/10.1016/j.molp.2020.06.010
- AT3G26744: SCRM?; https://doi.org/10.1016/j.molp.2020.06.010

Cell type: Guard mother cell, cotyledon
